EC 2.5.1.66: N(2)-(2-carboxyethyl)arginine synthase

Other names: CEAS; CEA synthetase; N(2)-(2-carboxyethyl)arginine synthetase
Class: Transferases (EC 2.-.-.-) > Transferring alkyl or aryl groups, other than methyl groups (EC 2.5.-.-) > Transferring alkyl or aryl groups, other than methyl groups (EC 2.5.1.-)
Reaction catalysed:
- D-glyceraldehyde 3-phosphate + L-arginine = N(2)-(2-carboxyethyl)-L-arginine + phosphate + H(+)
Rhea reactions: D-glyceraldehyde 3-phosphate + L-arginine = N(2)-(2-carboxyethyl)-L-arginine + phosphate + H(+) (RHEA:10556)
Comments:
- Requires thiamine diphosphate and catalyzes the first step in the clavulanic-acid biosynthesis pathway.
- The 2-hydroxy-3-oxo group transferred from glyceraldehyde 3-phosphate is isomerized during transfer to form the 2-carboxyethyl group.
Cofactors recorded on its proteins: Mg(2+) (1), thiamine diphosphate (1)

Swiss-Prot proteins (1 in 1 organisms):
- Streptomyces clavuligerus: ceaS (Q9LCV9)
